beta-Glucogallin (cpd00852) in ModelSEED biochemistry

formula C13H16O10, charge 0, mass 332.0; SMILES O=C(O[C@@H]1O[C@H](CO)[C@@H](O)[C@H](O)[C@H]1O)c1cc(O)c(O)c(O)c1; InChIKey GDVRUDXLQBVIKP-HQHREHCSSA-N

Synonyms: 1-Galloyl-beta-D-glucose; 1-Galloyl-beta-glucose; 1-O-(3,4,5-trihydroxybenzoyl)-beta-D-glucopyranose; 1-O-Galloyl-beta-D-glucose; 1-O-galloyl-beta-D-glucose; 1-galloyl-beta-glucose

KEGG C01158; MetaCyc 1-O-GALLOYL-BETA-D-GLUCOSE; ChEBI 15834

Formed in:
- UDP-glucose + Gallate <=> UDP + beta-Glucogallin (rxn02361, EC 2.4.1.136)
- Gallate + UDP-GLUCOSE <=> UDP + beta-Glucogallin (rxn19756, EC 2.4.1.136)
Consumed in:
- 2 beta-Glucogallin <=> D-Glucose + 1-O,6-O-Digalloyl-beta-D-glucose (rxn00039, EC 2.3.1.90)
- beta-Glucogallin + 1,2,3,6-Tetrakis-O-galloyl-beta-D-glucose => D-Glucose + H+ + Pentagalloyl-beta-D-glucose (rxn03101, EC 2.3.1.143)
- 2 beta-Glucogallin <=> beta-D-Glucose + 1-O,6-O-Digalloyl-beta-D-glucose (rxn15012, EC 2.3.1.90)
- 2 beta-Glucogallin <=> 1-O,6-O-Digalloyl-beta-D-glucose + alpha-D-Glucose (rxn15013, EC 2.3.1.90)
- beta-Glucogallin + 1,2,3,6-Tetrakis-O-galloyl-beta-D-glucose => H+ + beta-D-Glucose + Pentagalloyl-beta-D-glucose (rxn15471, EC 2.3.1.143)
- beta-Glucogallin + 1,2,3,6-Tetrakis-O-galloyl-beta-D-glucose => H+ + Pentagalloyl-beta-D-glucose + alpha-D-Glucose (rxn15472, EC 2.3.1.143)
- beta-Glucogallin + 1-O,6-O-Digalloyl-beta-D-glucose <=> beta-D-Glucose + 1-O,2-O,6-O-Trigalloyl-beta-D-glucose (rxn25101, EC 2.3.1.-)
- beta-Glucogallin + 1-O,2-O,6-O-Trigalloyl-beta-D-glucose <=> beta-D-Glucose + 1,2,3,6-Tetrakis-O-galloyl-beta-D-glucose (rxn25102, EC 2.3.1.-)
- beta-Glucogallin + Pentagalloyl-beta-D-glucose <=> beta-D-Glucose + 4-O-digalloyl-1,2,3,6-tetra-O-beta-D-galloylglucose (rxn25106, EC 2.3.1.-)
- beta-Glucogallin + Pentagalloyl-beta-D-glucose <=> beta-D-Glucose + 3-O-digalloyl-1,2,4,6-tetra-O-beta-D-galloylglucose (rxn25107, EC 2.3.1.-)
- beta-Glucogallin + Pentagalloyl-beta-D-glucose <=> beta-D-Glucose + 2-O-digalloyl-1,3,4,6-tetra-O-beta-D-galloylglucose (rxn25108, EC 2.3.1.-)
- beta-Glucogallin + 2-O-digalloyl-1,3,4,6-tetra-O-beta-D-galloylglucose <=> beta-D-Glucose + 2,3-O-digalloyl-1,4,6-tri-O-beta-D-galloylglucose (rxn25109, EC 2.3.1.-)
- beta-Glucogallin + 2-O-digalloyl-1,3,4,6-tetra-O-beta-D-galloylglucose <=> beta-D-Glucose + 2,4-O-digalloyl-1,3,6-tri-O-beta-D-galloylglucose (rxn25110, EC 2.3.1.-)
- beta-Glucogallin + 3-O-digalloyl-1,2,4,6-tetra-O-beta-D-galloylglucose <=> beta-D-Glucose + 3-O-trigalloyl-1,2,4,6-tetra-O-beta-D-galloylglucose (rxn25111, EC 2.3.1.-)
- beta-Glucogallin + 4-O-digalloyl-1,2,3,6-tetra-O-beta-D-galloylglucose <=> beta-D-Glucose + 2,4-O-digalloyl-1,3,6-tri-O-beta-D-galloylglucose (rxn25112, EC 2.3.1.-)
- beta-Glucogallin + Pentagalloyl-beta-D-glucose <=> D-Glucose + 2-O-digalloyl-1,3,4,6-tetra-O-beta-D-galloylglucose (rxn41457)
- beta-Glucogallin + 4-O-digalloyl-1,2,3,6-tetra-O-beta-D-galloylglucose <=> D-Glucose + 2,4-O-digalloyl-1,3,6-tri-O-beta-D-galloylglucose (rxn42357)
- beta-Glucogallin + 3-O-digalloyl-1,2,4,6-tetra-O-beta-D-galloylglucose <=> D-Glucose + 3-O-trigalloyl-1,2,4,6-tetra-O-beta-D-galloylglucose (rxn42708)
- beta-Glucogallin + (-)-Epicatechin <=> D-Glucose + (-)-epicatechin-3-O-gallate (rxn43189)
- beta-Glucogallin + Pentagalloyl-beta-D-glucose <=> D-Glucose + 3-O-digalloyl-1,2,4,6-tetra-O-beta-D-galloylglucose (rxn44850)
- beta-Glucogallin + 2-O-digalloyl-1,3,4,6-tetra-O-beta-D-galloylglucose <=> D-Glucose + 2,4-O-digalloyl-1,3,6-tri-O-beta-D-galloylglucose (rxn44992)
- beta-Glucogallin + (-)-Epigallocatechin <=> D-Glucose + Epigallocatechin 3-gallate (rxn46232)
- beta-Glucogallin + Pentagalloyl-beta-D-glucose <=> D-Glucose + 4-O-digalloyl-1,2,3,6-tetra-O-beta-D-galloylglucose (rxn47073)
- beta-Glucogallin + 2-O-digalloyl-1,3,4,6-tetra-O-beta-D-galloylglucose <=> D-Glucose + 2,3-O-digalloyl-1,4,6-tri-O-beta-D-galloylglucose (rxn47353)
- beta-Glucogallin + 1-O,2-O,6-O-Trigalloyl-beta-D-glucose <=> D-Glucose + 1,2,3,6-Tetrakis-O-galloyl-beta-D-glucose (rxn47598)
- beta-Glucogallin + 1-O,6-O-Digalloyl-beta-D-glucose <=> D-Glucose + 1-O,2-O,6-O-Trigalloyl-beta-D-glucose (rxn48435)